Enzyme: phosphoribosylanthranilate isomerase
EC 5.3.1.24
Class: Isomerases > Intramolecular oxidoreductases > Interconverting aldoses and ketoses, and related compounds
Systematic name: N-(5-phospho-beta-D-ribosyl)anthranilate aldose-ketose-isomerase
Also called: PRA isomerase; PRAI; IGPS:PRAI (indole-3-glycerol-phosphate synthetase/N-5'-phosphoribosylanthranilate isomerase complex); N-(5-phospho-beta-D-ribosyl)anthranilate ketol-isomerase

Reaction
- N-(5-phospho-beta-D-ribosyl)anthranilate = 1-(2-carboxyphenylamino)-1-deoxy-D-ribulose 5-phosphate

Reactions in KEGG
- N-(5-Phospho-D-ribosyl)anthranilate <=> 1-(2-Carboxyphenylamino)-1-deoxy-D-ribulose 5-phosphate (R03509)

Substrates
- N-(5-phospho-beta-D-ribosyl)anthranilate

Products
- 1-(2-carboxyphenylamino)-1-deoxy-D-ribulose 5-phosphate

Pathways
- Phenylalanine, tyrosine and tryptophan biosynthesis (map00400)
- Metabolic pathways (map01100)
- Biosynthesis of secondary metabolites (map01110)

Comment
- In some organisms, this enzyme is part of a multifunctional protein, together with one or more other components of the system for the biosynthesis of tryptophan [EC 2.4.2.18 (anthranilate phosphoribosyltransferase), EC 4.1.1.48 (indole-3-glycerol-phosphate synthase), EC 4.1.3.27 (anthranilate synthase) and EC 4.2.1.20 (tryptophan synthase)].

Orthologs
- anthranilate synthase / indole-3-glycerol phosphate synthase / phosphoribosylanthranilate isomerase (TRP1, K13501)
- phosphoribosyl isomerase A (priA, K24017)
- phosphoribosylanthranilate isomerase (trpF, K01817): budding yeast TRP1; Arabidopsis PAI1, PAI3, PAI2
- indole-3-glycerol phosphate synthase / phosphoribosylanthranilate isomerase (trpCF, K13498): E. coli trpC

History
- EC 5.3.1.24 created 1990

References
- Braus GH et al. The role of the TRP1 gene in yeast tryptophan biosynthesis. J Biol Chem 263:7868-75 (1988) PMID:3286643
- Creighton TE and Yanofsky C. Chorismate to tryptophan (Escherichia coli) - anthranilate synthetase, PR transferase, PRA isomerase, InGP synthetase, tryptophan synthetase. Methods Enzymol 17A:365-380 (1970)
- Hutter R et al. Tryptophan biosynthetic genes in eukaryotic microorganisms. Annu Rev Microbiol 40:55-77 (1986) PMID:3535653
